MNXR207099: reaction in the MetaNetX namespace

Reaction: NADH (MNXM10) + thymine (MNXM1369302) + H(+) (MNXM1) = Dihydrothymine (MNXM1372220) + NAD(+) (MNXM8)
Mass and charge balanced.
Compounds:
- NADH (MNXM10; chebi:57945), C21H27N7O14P2, charge -2, SMILES NC(=O)C1=CN([C@@H]2O[C@H](COP(=O)([O-])OP(=O)([O-])OC[C@H]3O[C@@H](N4C=NC5=C4N=CN=C5N)[C@H](O)[C@@H]3O)[C@@H](O)[C@H]2O)C=CC1
- thymine (MNXM1369302; chebi:17821), C5H6N2O2, charge 0, SMILES CC1=CNC(=O)NC1=O
- H(+) (MNXM1; mnx:PROTON), H, charge 1, SMILES [H+]
- Dihydrothymine (MNXM1372220; hmdb:HMDB0000079), C5H8N2O2, charge 0, SMILES C[C@H]1CNC(=O)NC1=O
- NAD(+) (MNXM8; chebi:57540), C21H26N7O14P2, charge -1, SMILES NC(=O)C1=CC=C[N+]([C@@H]2O[C@H](COP(=O)([O-])OP(=O)([O-])OC[C@H]3O[C@@H](N4C=NC5=C4N=CN=C5N)[C@H](O)[C@@H]3O)[C@@H](O)[C@H]2O)=C1

The same reaction in each source database:
- VMH r0330: h + Nicotinamide adenine dinucleotide - reduced + Thymine => Nicotinamide adenine dinucleotide + 5,6-dihydrothymine
- VMH r0331: h + Nicotinamide adenine dinucleotide - reduced + Thymine => Nicotinamide adenine dinucleotide + 5,6-dihydrothymine
